# Mylk2 (myosin light chain kinase 2)

Organism: Rattus norvegicus
Source: PhosphoSitePlus kinase-substrate dataset
Notation: residue and position, then seven residues on each side, with modifiable residues in lower case

Substrates (1):
- Mylk2 (myosin light chain kinase 2): S168 PAFLHsPsCPAIISC (in vitro)
